Possible Homo sapiens genes, matched automatically to the figure's text: CSK, CAV1, RHO, SRC

Paper: PMC4401268
Pathway figure: Dual role of Cav-1 Y14 phosphorylation: phosphorylat-ed caveolin (pYCav-1) is involved in the control of integrin-mediated signal transduction and caveolae-mediated cholesterol-enriched membrane microdomains (CEMM) endocy-tosis
